SynGO synapse annotation of Cc2d1a
GO-CAM causal activity model. Organism: Mus musculus.
Rationale: Figure 1a: CC2D1A (aka. Freud-1) protein expression in hippocampal CA1 tissue was lowest at E18 and postnatal day 1 as compared to young and adult mice. Figure 1b: biochemical fractions showed CC2D1A was present at both pre- and post-synapse. Figure 6: Effects of Cc2d1a deletion on expression of AMPAR and NMDAR subunits, mEPSCs, and evoked NMDAR-mediated EPSCs in the hippocampal CA1 region.. Experimental description: Results, Figure 1 legend: "Representative immunoblotting analysis showing the subcellular localization of CC2D1A in P35 mouse hippocampal CA1 lysates" antibody: CC2D1A (1:1000; Proteintech, catalog #16816-1-AP, RRID:AB_2275394)

Annotated activities:
1. activity of Cc2d1a [PMID 30992372]
   occurs in: synapse [PMID 30992372]

Gene products: Cc2d1a